Tyrosine-protein kinase Lyn (gene LYN, UniProt P25911, HMDBP13813); also called V-yes-1 Yamaguchi sarcoma viral related oncogene homolog, p53Lyn, p56Lyn

Organism: Mus musculus
EC: 2.7.10.2
Specific function: Non-receptor tyrosine-protein kinase that transmits signals from cell surface receptors and plays an important role in the regulation of innate and adaptive immune responses, hematopoiesis, responses to growth factors and cytokines, integrin signaling, but also responses to DNA damage and genotoxic agents. Functions primarily as negative regulator, but can also function as activator, depending on the context. Required for the initiation of the B-cell response, but also for its down-regulation and termination. Plays an important role in the regulation of B-cell differentiation, proliferation, survival and apoptosis, and is important for immune self-tolerance. Acts downstream of several immune receptors, including the B-cell receptor, CD79A, CD79B, CD5, CD19, CD22, FCER1, FCGR2, FCGR1A, TLR2 and TLR4. Plays a role in the inflammatory response to bacterial lipopolysaccharide. Mediates the responses to cytokines and growth factors in hematopoietic progenitors, platelets, erythrocytes, and in mature myeloid cells, such as dendritic cells, neutrophils and eosinophils. Acts downstream of EPOR, KIT, MPL, the chemokine receptor CXCR4, as well as the receptors for IL3, IL5 and CSF2. Plays an important role in integrin signaling. Regulates cell proliferation, survival, differentiation, migration, adhesion, degranulation, and cytokine release. Down-regulates signaling pathways by phosphorylation of immunoreceptor tyrosine-based inhibitory motifs (ITIM), that then serve as binding sites for phosphatases, such as PTPN6/SHP-1, PTPN11/SHP-2 and INPP5D/SHIP-1, that modulate signaling by dephosphorylation of kinases and their substrates. Phosphorylates LIME1 in response to CD22 activation. Phosphorylates BTK, CBL, CD5, CD19, CD72, CD79A, CD79B, CSF2RB, DOK1, HCLS1, LILRB3/PIR-B, MS4A2/FCER1B, SYK and TEC. Promotes phosphorylation of SIRPA, PTPN6/SHP-1, PTPN11/SHP-2 and INPP5D/SHIP-1. Required for rapid phosphorylation of FER in response to FCER1 activation. Mediates KIT phosphorylation. Acts as an effector of EPOR (erythropoietin receptor) in controlling KIT expression and may play a role in erythroid differentiation during the switch between proliferation and maturation. Depending on the context, activates or inhibits several signaling cascades. Regulates phosphatidylinositol 3-kinase activity and AKT1 activation. Regulates activation of the MAP kinase signaling cascade, including activation of MAP2K1/MEK1, MAPK1/ERK2, MAPK3/ERK1, MAPK8/JNK1 and MAPK9/JNK2. Mediates activation of STAT5A and/or STAT5B. Phosphorylates LPXN on 'Tyr-72'. Kinase activity facilitates TLR4-TLR6 heterodimerization and signal initiation. Phosphorylates SCIMP on 'Tyr-96'; this enhances binding of SCIMP to TLR4, promoting the phosphorylation of TLR4, and a selective cytokine response to lipopolysaccharide in macrophages (PubMed:28098138). Phosphorylates CLNK (PubMed:12681493).
Domains: SH2 (PF00017), SH3_1 (PF00018), Pkinase_Tyr (PF07714)

Associated metabolites
Lipopolysaccharide

Pathways
B cell receptor signaling pathway (map04662); Chemokine signaling pathway (map04062); Epstein-Barr virus infection (map05169); Fc epsilon RI signaling pathway (map04664); Fc gamma R-mediated phagocytosis (map04666); Kaposi sarcoma-associated herpesvirus infection (map05167); Lipid and atherosclerosis (map05417); Long-term depression (map04730); NF-kappa B signaling pathway (map04064); Platelet activation (map04611); Viral carcinogenesis (map05203)

Gene Ontology
Biological process: response to drug; innate immune response; cell differentiation; response to organic cyclic compound; regulation of cytokine production; regulation of inflammatory response; positive regulation of cell proliferation; intracellular signal transduction; hemopoiesis; cellular response to retinoic acid; negative regulation of cell proliferation; platelet degranulation; cellular response to extracellular stimulus; response to amino acid stimulus; neuron projection development; response to DNA damage stimulus; response to toxin; response to axon injury; signal transduction; negative regulation of MAP kinase activity; response to insulin stimulus; B cell receptor signaling pathway; positive regulation of cellular component movement; protein phosphorylation; cellular response to heat; negative regulation of ERK1 and ERK2 cascade; toll-like receptor 4 signaling pathway; positive regulation of cell migration; positive regulation of protein phosphorylation; response to hormone stimulus; erythrocyte differentiation; hemoglobin biosynthetic process; response to carbohydrate stimulus; positive regulation of phosphorylation; positive regulation of neuron projection development; negative regulation of protein phosphorylation; negative regulation of myeloid leukocyte differentiation; lipopolysaccharide-mediated signaling pathway; regulation of B cell apoptotic process; regulation of cell adhesion mediated by integrin; regulation of B cell receptor signaling pathway; peptidyl-tyrosine phosphorylation; regulation of ERK1 and ERK2 cascade; regulation of mast cell activation; transmembrane receptor protein tyrosine kinase signaling pathway; protein autophosphorylation; negative regulation of B cell proliferation; positive regulation of mast cell proliferation; positive regulation of phosphatidylinositol 3-kinase activity; adaptive immune response; negative regulation of toll-like receptor 2 signaling pathway; positive regulation of glial cell proliferation; negative regulation of toll-like receptor 4 signaling pathway; regulation of platelet aggregation; B cell homeostasis; dendritic cell differentiation; Fc receptor mediated inhibitory signaling pathway; Fc receptor mediated stimulatory signaling pathway; histamine secretion by mast cell; immune response-regulating cell surface receptor signaling pathway; negative regulation of intracellular signal transduction; negative regulation of mast cell proliferation; oligodendrocyte development; positive regulation of aspartic-type endopeptidase activity involved in amyloid precursor protein catabolic process; positive regulation of dendritic cell apoptotic process; positive regulation of Fc receptor mediated stimulatory signaling pathway; positive regulation of oligodendrocyte progenitor proliferation; positive regulation of stress-activated protein kinase signaling cascade; positive regulation of tyrosine phosphorylation of STAT protein; regulation of erythrocyte differentiation; regulation of mast cell degranulation; regulation of monocyte chemotaxis; regulation of release of sequestered calcium ion into cytosol; response to sterol depletion; tolerance induction to self antigen
Cellular component: mitochondrial intermembrane space; cytosol; mitochondrial membrane; cytoplasm; plasma membrane; nucleus; membrane; membrane raft; Golgi apparatus; perinuclear region of cytoplasm; intracellular membrane-bounded organelle; mitochondrial crista; postsynaptic density; adherens junction; extrinsic to internal side of plasma membrane; protein-containing complex; glutamatergic synapse; integrin alpha2-beta1 complex; postsynaptic specialization, intracellular component
Molecular function: ATP binding; receptor binding; protein kinase activity; enzyme binding; SH3 domain binding; platelet-derived growth factor receptor binding; protein-containing complex binding; transmembrane receptor protein tyrosine kinase activity; protein tyrosine kinase activity; ion channel binding; integrin binding; ubiquitin protein ligase binding; non-membrane spanning protein tyrosine kinase activity; ephrin receptor binding; phosphoprotein binding; gamma-tubulin binding; glycosphingolipid binding; phosphorylation-dependent protein binding; erythropoietin receptor binding

References
PMID 15489334, PMID 11517336, PMID 17233630, PMID 21183079, PMID 19144319, PMID 22496641, PMID 18034455, PMID 16249387, PMID 20644716, PMID 28098138, PMID 14726379, PMID 17640867, PMID 15220000, PMID 15489917, PMID 15664155, PMID 1710766, PMID 2017160, PMID 2482828, PMID 1702903, PMID 8168489, PMID 15335855, PMID 7513017, PMID 8183901, PMID 7585947, PMID 7584145, PMID 7782294, PMID 8530369, PMID 8621063, PMID 9064343, PMID 8629002, PMID 9252121, PMID 9036984, PMID 9601638, PMID 9480991, PMID 9547345, PMID 9590210, PMID 10594694, PMID 10415030, PMID 10327049, PMID 10672044, PMID 10640270, PMID 11007759, PMID 11435302, PMID 11672542, PMID 12486102, PMID 12077122, PMID 12681493, PMID 12874221, PMID 15304502, PMID 14525964, PMID 16034130, PMID 16272347, PMID 16684964, PMID 16731527, PMID 19064729, PMID 19492092, PMID 20189992, PMID 20385881, PMID 19290919, PMID 18984583